STF 083010
Mus musculus, Comparative Toxicogenomics Database, MeSH C556690

STF 083010 results in decreased activity of protein:
- Ern1 (PMID 30661753)

Interactions in context:
- STF 083010 inhibits the reaction [Carbon Tetrachloride results in increased expression of ACTA2 protein] (PMID 30538632)
- STF 083010 inhibits the reaction [Carbon Tetrachloride results in increased expression of CCL2 mRNA] (PMID 30538632)
- STF 083010 inhibits the reaction [Carbon Tetrachloride results in increased expression of CCN2 mRNA] (PMID 30538632)
- STF 083010 inhibits the reaction [Carbon Tetrachloride results in increased expression of COL1A1 mRNA] (PMID 30538632)
- STF 083010 inhibits the reaction [Carbon Tetrachloride results in increased expression of COL1A2 mRNA] (PMID 30538632)
- STF 083010 inhibits the reaction [[IL1B protein co-treated with TNF protein] results in increased expression of CSF2 mRNA] (PMID 30661753)
- STF 083010 inhibits the reaction [[IL1B protein co-treated with TNF protein] results in increased expression of EDEM1 mRNA] (PMID 30661753)
- STF 083010 inhibits the reaction [Carbon Tetrachloride results in increased expression of HSPA5 protein] (PMID 30538632)
- STF 083010 inhibits the reaction [Carbon Tetrachloride results in increased expression of IL1B mRNA] (PMID 30538632)
- STF 083010 inhibits the reaction [[IL1B protein co-treated with TNF protein] results in increased expression of NOS2 mRNA] (PMID 30661753)
- STF 083010 inhibits the reaction [Linuron promotes the reaction [[IL1B protein co-treated with TNF protein] results in increased expression of NOS2 mRNA]] (PMID 30661753)
- STF 083010 inhibits the reaction [Carbon Tetrachloride results in increased expression of IL6 mRNA] (PMID 30538632)
- [Carbon Tetrachloride co-treated with STF 083010] results in decreased expression of MFN1 mRNA (PMID 30538632)
- [Carbon Tetrachloride co-treated with STF 083010] results in decreased expression of MFN2 mRNA (PMID 30538632)
- STF 083010 inhibits the reaction [Carbon Tetrachloride results in decreased expression of MIR122 mRNA] (PMID 30538632)
- STF 083010 inhibits the reaction [Carbon Tetrachloride results in increased expression of MMP9 mRNA] (PMID 30538632)
- STF 083010 inhibits the reaction [Carbon Tetrachloride results in increased expression of P4HA1 mRNA] (PMID 30538632)
- STF 083010 inhibits the reaction [Carbon Tetrachloride results in increased expression of TGFB1 mRNA] (PMID 30538632)
- STF 083010 inhibits the reaction [Carbon Tetrachloride results in increased splicing of XBP1 mRNA] (PMID 30538632)

Effects on cell and tissue processes:
- STF 083010 inhibits the reaction [Carbon Tetrachloride results in increased peptidyl-tyrosine modification], in Liver (PMID 30538632)
- STF 083010 inhibits the reaction [Carbon Tetrachloride results in increased positive regulation of cellular extravasation], in Liver, Leukocytes (PMID 30538632)
- STF 083010 inhibits the reaction [Carbon Tetrachloride results in increased positive regulation of collagen biosynthetic process], in Liver (PMID 30538632)
